Pathway figure: Model for PR chaperoning showing a transient association of GCUNC-45 during the progression from the intermediate to the mature complex
Paper: GCUNC-45 Is a Novel Regulator for the Progesterone Receptor/hsp90 Chaperoning Pathway. Ahmed Chadli, et al. Mol Cell Biol. 2006 Mar;26(5):1722-1730. PMC1430258, F8

Caption: Model for PR chaperoning showing a transient association of GCUNC-45 during the progression from the intermediate to the mature complex. FKBP52, and possibly other cochaperones that bind hsp90 through TPR domains, may displace GCUNC-45 from PR complexes as a response to specific signals.
